2-methylbenz(a)anthracene
Rattus norvegicus, Comparative Toxicogenomics Database, MeSH C047719

2-methylbenz(a)anthracene results in increased expression of mRNA:
- Akr1c14, Cyp1a1, Cyp1b1 (PMID 18205319)

2-methylbenz(a)anthracene binds to protein:
- Ahr (PMID 3024361)

2-methylbenz(a)anthracene results in increased activity of protein:
- Ahr (PMID 18205319)
